Candidate Homo sapiens genes, from OCR of the figure and alias matching: ATM, ATR, BAX, RAD51, CDC25A, FANCE

Caption: Exposure of cells to IR or etoposide induces double strand breaks (DSBs) in DNA whereas exposure of cells to various chemotherapeutic agents (irinotecan, topotecan, cisplatin, carboplatin) or antimetabolites (gemcitabine, 5-fluorouracil, cytarabine) results in replication fork stalling and the generation of single strand breaks (SSBs). This, in turn, activates checkpoints that mobilize DNA repair pathways and either signals to the cell cycle machinery to prevent progression or induces apoptosis. ssDNA becomes coated with replication protein A (RPA), which recruits ATR as well as additional proteins thereby leading to full ATR activation. ATR phosphorylates many intracellular substrates including p53 and CHK1. ATR phosphorylates CHK1 on serines 317 and 345 resulting in CHK1 autophosphorylation on serine 296. Activated CHK1, in turn, phosphorylates the Cdc25A protein phosphatase to promote its ubiquitin-mediated proteolysis. Loss of Cdc25A results in cell cycle arrest in the S- and G2-phases of the cell division cycle. CHK1 also phosphorylates RAD51, FAND2 and FANCE to activate DNA repair pathways. DSBs activate ATM, which in turn phosphorylates both CHK2 and p53. p53 is also phosphorylated by CHK2. This leads to p53 accumulation and activation of its downstream target genes. Transcriptional activation of genes encoding BAX and PUMA lead to apoptosis whereas transcriptional activation of genes encoding p21 and 14–3-3s lead to G1 cell cycle arrest and also function to enforce the S- and G2-cell cycle arrests regulated by CHK1. Crosstalk exists between these pathways as stalled replication forks can lead to DSBs leading to ATM activation and the repair of DSBs can produce RPA-coated ssDNA that activates that ATR pathway [].
Paper: Death by releasing the breaks: CHK1 inhibitors as cancer therapeutics. Cynthia X. Ma, et al. Trends Mol Med. ;17(2):88-96. PMC6905465, F2
Pathway figure: DNA damage response pathway
